Curated chemical-gene interactions, Comparative Toxicogenomics Database
Organism: Rodentia

Effects on cell and tissue processes:
- the compound results in increased positive regulation of intracellular estrogen receptor signaling pathway, in Uterus (PMID 30192161)

Compound: Zearalenone (MeSH D015025)
